# ACTIVIN signalling
Organism: Homo sapiens
Source: CellChatDB v2

Ligand -> receptor pairs (+ joins subunits):
1. INHBA -> ACVR1B+ACVR2A (secreted signaling; KEGG: hsa04350)
2. INHBA -> ACVR1B+ACVR2B (secreted signaling; KEGG: hsa04351)
3. INHBB -> ACVR1B+ACVR2A (secreted signaling; KEGG: hsa04352)
4. INHBB -> ACVR1B+ACVR2B (secreted signaling; KEGG: hsa04353)
5. INHBB -> ACVR1C+ACVR2A (secreted signaling; KEGG: hsa04354)
6. INHBB -> ACVR1C+ACVR2B (secreted signaling; KEGG: hsa04355)
7. INHBC -> ACVR1B+ACVR2A (secreted signaling; KEGG: hsa04356)
8. INHBC -> ACVR1B+ACVR2B (secreted signaling; KEGG: hsa04357)
9. INHBC -> ACVR1C+ACVR2A (secreted signaling; KEGG: hsa04358)
10. INHBC -> ACVR1C+ACVR2B (secreted signaling; KEGG: hsa04359)
11. INHBE -> ACVR1B+ACVR2A (secreted signaling; KEGG: hsa04360)
12. INHBE -> ACVR1B+ACVR2B (secreted signaling; KEGG: hsa04361)
13. INHBE -> ACVR1C+ACVR2A (secreted signaling; KEGG: hsa04362)
14. INHBE -> ACVR1C+ACVR2B (secreted signaling; KEGG: hsa04363)
15. INHBA+INHBB -> ACVR1B+ACVR2A (secreted signaling; PMID 2457849, 22991378)
16. INHBA+INHBB -> ACVR1B+ACVR2B (secreted signaling; PMID 2457849, 22991378)
17. INHBA+INHBB -> ACVR1C+ACVR2A (secreted signaling; PMID 2457849, 22991378)
18. INHBA+INHBB -> ACVR1C+ACVR2B (secreted signaling; PMID 2457849, 22991378)
19. INHA+INHBA -> ACVR2A (secreted signaling; PMID 15027884)
20. INHA+INHBB -> ACVR2B (secreted signaling; PMID 15027884)

Soluble antagonists: FST
Co-inhibitory receptors: BAMBI
Ligand-side genes: INHA (Inhibin alpha chain); INHBA (Inhibin beta A chain); INHBB (Inhibin beta B chain); INHBC (Inhibin beta C chain); INHBE (Inhibin beta E chain)
Receptor genes: ACVR1B (Activin receptor type-1B); ACVR1C (Activin receptor type-1C); ACVR2A (Activin receptor type-2A); ACVR2B (Activin receptor type-2B)